Text mining of the figure suggests these Homo sapiens genes: ELAVL1, LRP6, RUNX2, SP7

Caption: Mechanism graph of the regulatory network and function of HuR in bone formation. Overexpression of HuR elevates the expression of LRP6 by activating the Wnt pathway, facilitating osteogenic differentiation and bone formation, and thus arresting osteoporosis
Paper: Potential of RNA-binding protein human antigen R as a driver of osteogenic differentiation in osteoporosis. Zelin Liu, et al. J Orthop Surg Res. 2022;17:234. PMC9003960, F8
Pathway figure: Of RNA-binding protein human antigen R as a driver of osteogenic differentiation in osteoporosis
